Metabolic reprogramming: a new relevant pathway in adult adrenocortical tumors
Metabolic reprogramming: a new relevant pathway in adult adrenocortical tumors. Céline Pinheiro, et al. Oncotarget. 2015 Dec 29;6(42):44403-44421. PMC4792565, F5

The schematic representation distinguishes the major findings for plasma membrane and cytoplasmic expression of the different proteins studied. Red arrow: significant increase in expression frequency when comparing adenomas to carcinomas. * Independent predictors of survival as determined by multivariate analysis.
